Glycerophospholipid metabolism in Staphylothermus marinus (strain ATCC 43588 / DSM 3639 / JCM 9404 / F1)

Class: Membrane lipid metabolism

Member: Geranylgeranylglyceryl phosphate synthase, gene Smar_0993, UniProt A3DN81, EC 2.5.1.41
  sn-glycerol 1-phosphate + (2E,6E,10E)-geranylgeranyl diphosphate = sn-3-O-(geranylgeranyl)glycerol 1-phosphate + diphosphate [RHEA:23404]
  Cofactors: Mg(2+)
  Location: Cytoplasm
  Evidence for the pathway: by sequence model
Member: CDP-archaeol synthase, gene carS (Smar_0617), UniProt A3DM64, EC 2.7.7.67
  2,3-bis-O-(geranylgeranyl)-sn-glycerol 1-phosphate + CTP + H(+) = CDP-2,3-bis-O-(geranylgeranyl)-sn-glycerol + diphosphate [RHEA:25690]
  Cofactors: Mg(2+)
  Location: Cell membrane; Multi-pass membrane protein
  Function: Catalyzes the formation of CDP-2,3-bis-(O-geranylgeranyl)-sn-glycerol (CDP-archaeol) from 2,3-bis-(O-geranylgeranyl)-sn-glycerol 1-phosphate (DGGGP) and CTP. This reaction is the third ether-bond-formation step in the biosynthesis of archaeal membrane lipids.
  Evidence for the pathway: by sequence model
Member: Glycerol-1-phosphate dehydrogenase [NAD(P)+], gene egsA (Smar_0939), UniProt A3DN28, EC 1.1.1.261
  sn-glycerol 1-phosphate + NAD(+) = dihydroxyacetone phosphate + NADH + H(+) [RHEA:21412]
  sn-glycerol 1-phosphate + NADP(+) = dihydroxyacetone phosphate + NADPH + H(+) [RHEA:21416]
  Cofactors: Zn(2+)
  Location: Cytoplasm
  Function: Catalyzes the NAD(P)H-dependent reduction of dihydroxyacetonephosphate (DHAP or glycerone phosphate) to glycerol 1-phosphate (G1P). The G1P thus generated is used as the glycerophosphate backbone of phospholipids in the cellular membranes of Archaea.
  Evidence for the pathway: by sequence model
